A lipid-related gene of Caenorhabditis elegans (LIPID MAPS Proteome Database).

Catalytic Activity: Sphingomyelin + H(2)O = N-acylsphingosine + phosphocholine.
Function: Converts sphingomyelin to ceramide.
Similarity: Belongs to the acid sphingomyelinase family.
GO function: sphingomyelin phosphodiesterase activity (IEA)
GO process: sphingomyelin catabolic process (IEA)
Domains: Calcineurin-like phosphoesterase domain, apaH type; Metallo-dependent phosphatase-like; Sphingomyelin phosphodiesterase

This is asm-3, Protein ASM-3 (Caenorhabditis elegans).